Organism: Homo sapiens
Source: CellChatDB v2

Ligand -> receptor pairs (+ joins subunits):
- IL12A+IL12B -> IL12RB1+IL12RB2 (secreted signaling; PMID 26918147)
- IL12B+IL23A -> IL23R+IL12RB1 (secreted signaling; PMID 11114383)
- IL27+EBI3 -> IL27RA+IL6ST (secreted signaling; PMID 25861977)

Ligand-side genes: EBI3 (Interleukin-27 subunit beta); IL12A (Interleukin-12 subunit alpha); IL12B (Interleukin-12 subunit beta); IL23A (Interleukin-23 subunit alpha); IL27 (Interleukin-27 subunit alpha)
Receptor genes: IL12RB1 (Interleukin-12 receptor subunit beta-1); IL12RB2 (Interleukin-12 receptor subunit beta-2); IL23R (Interleukin-23 receptor); IL27RA (Interleukin-27 receptor subunit alpha); IL6ST (Interleukin-6 receptor subunit beta)

Signalling family: IL12 signalling